superpathway of polybrominated aromatic compound biosynthesis (MetaCyc pathway)

20 reactions in ModelSEED biochemistry, ordered through shared intermediates.

1. Chorismate => Pyruvate + 4-Hydroxybenzoate
  chorismate pyruvate-lyase (4-hydroxybenzoate-forming), rxn00966; EC 4.1.3.40
2. NADPH + O2 + 2 H+ + 4-Hydroxybenzoate + HBr => 2 H2O + NADP + 3-bromo-4-hydroxybenzoate
  unnamed reaction, rxn47165
3. NADPH + O2 + 3 H+ + HBr + 3-bromo-4-hydroxybenzoate => 2 H2O + NADP + CO2 + 2,4-Dibromophenol
  unnamed reaction, rxn40969
4. O2 + 2 H+ + 2 2,4-Dibromophenol + 2 Reduced-ferredoxins <=> 2 H2O + 2 Oxidized-ferredoxins + 3,3',5,5'-tetrabromo-2,2'-biphenyldiol
  unnamed reaction, rxn41792; EC 1.14.19.M18
5. ATP + L-Proline + ACP <=> PPi + AMP + Bmp1-L-proline
  unnamed reaction, rxn44859
6. 2 ETF-Oxidized + Bmp1-L-proline <=> H+ + 2 ETF-Reduced + Bmp1-pyrrole-2-carboxylate
  unnamed reaction, rxn41746; EC 1.3.8.14
7. O2 + H+ + HBr + FADH2 + Bmp1-pyrrole-2-carboxylate <=> 2 H2O + FAD + Bmp1-monobromopyrrole-2-carboxylate
  unnamed reaction, rxn45851
8. O2 + H+ + HBr + FADH2 + Bmp1-monobromopyrrole-2-carboxylate <=> 2 H2O + FAD + Bmp1-dibromopyrrole-2-carboxylate
  unnamed reaction, rxn40968
9. O2 + H+ + HBr + FADH2 + Bmp1-dibromopyrrole-2-carboxylate <=> 2 H2O + FAD + Bmp1-tribromopyrrole-2-carboxylate
  unnamed reaction, rxn43226
10. H2O + Bmp1-tribromopyrrole-2-carboxylate <=> H+ + ACP + tribromopyrrole-2-carboxylate
  unnamed reaction, rxn46296
11. H+ + tribromopyrrole-2-carboxylate => CO2 + 2,3,4-tribromo-1H-pyrrole
  unnamed reaction, rxn44041
12. O2 + 2 H+ + 2,4-Dibromophenol + 2 Reduced-ferredoxins + 2,3,4-tribromo-1H-pyrrole <=> 2 H2O + 2 Oxidized-ferredoxins + pentabromopseudilin
  unnamed reaction, rxn41934
13. pentabromopseudilin <=> H+ + HBr + 2,3,5,7-tetrabromobenzofuro[3,2-b]pyrrole
  unnamed reaction, rxn41884
14. NADPH + O2 + H+ + HBr + 2,4-Dibromophenol => 2 H2O + NADP + 2,4,6-Tribromophenol
  unnamed reaction, rxn48302
15. O2 + 5 H+ + 2 2,4,6-Tribromophenol + 4 Reduced-ferredoxins <=> 2 H2O + HBr + 4 Oxidized-ferredoxins + 2,6-dibromo-4-(2,4,6-tribromophenoxy)phenol
  unnamed reaction, rxn43272
16. O2 + 2 H+ + 2 Reduced-ferredoxins + 2 2,3,4-tribromo-1H-pyrrole <=> 2 H2O + 2 Oxidized-ferredoxins + hexabromo-2,2'-bipyrrole
  unnamed reaction, rxn44221
17. O2 + H+ + 2 2,4-Dibromophenol + 2 Reduced-ferredoxins <=> 2 H2O + 2 Oxidized-ferredoxins + 2'-OH-BDE68
  unnamed reaction, rxn44293
18. O2 + 3 H+ + 2 2,4-Dibromophenol + 4 Reduced-ferredoxins <=> 2 H2O + HBr + 4 Oxidized-ferredoxins + 2-bromo-4-(2,4-dibromophenoxy)phenol
  unnamed reaction, rxn44442
19. O2 + 2 H+ + 2 2,4-Dibromophenol + 2 Reduced-ferredoxins <=> 2 H2O + 2 Oxidized-ferredoxins + 2,6-dibromo-4-(2,4-dibromophenoxy)phenol
  unnamed reaction, rxn45419
20. O2 + 3 H+ + 2 2,4-Dibromophenol + 4 Reduced-ferredoxins <=> 2 H2O + HBr + 4 Oxidized-ferredoxins + 4',4,6-tribromo-2,2-biphenol
  unnamed reaction, rxn46709

Classes: Halogenated Aromatic Compound Biosynthesis; Aromatic Compound Biosynthesis

Contains: 4-hydroxybenzoate biosynthesis II (bacteria); brominated pyrroles biosynthesis; polybrominated biphenyls and diphenyl ethers biosynthesis; polybrominated phenols biosynthesis